Pathway: AMP biosynthesis via de novo pathway
Organism: Macaca fascicularis (Crab-eating macaque) (Cynomolgus monkey)

Class: Purine metabolism

Sub-pathway: AMP from IMP
Step 2 of 2: Adenylosuccinate lyase, gene ADSL, UniProt Q8HXY5, EC 4.3.2.2
  N(6)-(1,2-dicarboxyethyl)-AMP = fumarate + AMP [RHEA:16853]
  (2S)-2-[5-amino-1-(5-phospho-beta-D-ribosyl)imidazole-4-carboxamido]succinate = 5-amino-1-(5-phospho-beta-D-ribosyl)imidazole-4-carboxamide + fumarate [RHEA:23920]
  Function: Catalyzes two non-sequential steps in de novo AMP synthesis: converts (S)-2-(5-amino-1-(5-phospho-D-ribosyl)imidazole-4-carboxamido)succinate (SAICAR) to fumarate plus 5-amino-1-(5-phospho-D-ribosyl)imidazole-4-carboxamide, and thereby also contributes to de novo IMP synthesis, and converts succinyladenosine monophosphate (SAMP) to AMP and fumarate.
